MNXR136903: 3oxoacyl-acp reductase (c18:1(c9))

Reaction: cis-3-hydroxyoctadec-9-enoyl-acp (MNXM10989) + NADP(+) (MNXM5) = cis-3-oxooctadec-9-enoyl-acp (MNXM10995) + NADPH (MNXM738702)
Not balanced or not checked.
Compounds:
- cis-3-hydroxyoctadec-9-enoyl-acp (MNXM10989; seedM:cpd16632)
- NADP(+) (MNXM5; chebi:58349), C21H25N7O17P3, charge -3, SMILES NC(=O)C1=CC=C[N+]([C@@H]2O[C@H](COP(=O)([O-])OP(=O)([O-])OC[C@H]3O[C@@H](N4C=NC5=C4N=CN=C5N)[C@H](OP(=O)([O-])[O-])[C@@H]3O)[C@@H](O)[C@H]2O)=C1
- cis-3-oxooctadec-9-enoyl-acp (MNXM10995; seedM:cpd16634)
- NADPH (MNXM738702; chebi:57783), C21H26N7O17P3, charge -4, SMILES NC(=O)C1=CN([C@@H]2O[C@H](COP(=O)([O-])OP(=O)([O-])OC[C@H]3O[C@@H](N4C=NC5=C4N=CN=C5N)[C@H](OP(=O)([O-])[O-])[C@@H]3O)[C@@H](O)[C@H]2O)C=CC1

The same reaction in each source database:
- ModelSEED rxn12326 (3oxoacyl-acp reductase (c18:1(c9)); C18:1(C9)-3OXOACP-REDUCTASE-RXN): NADPH + cis-3-oxooctadec-9-enoyl-acp = NADP + cis-3-hydroxyoctadec-9-enoyl-acp
